Left side:
- (2E)-but-2-enal [crotonaldehyde]: CHEBI:41607; formula C4H6O, charge 0; SMILES C/C=C/C=O
- NAD(+) [NAD(1−)]: CHEBI:57540; formula C21H26N7O14P2, charge -1; SMILES NC(=O)c1ccc[n+]([C@@H]2O[C@H](COP(=O)([O-])OP(=O)([O-])OC[C@H]3O[C@@H](n4cnc5c(N)ncnc54)[C@H](O)[C@@H]3O)[C@@H](O)[C@H]2O)c1
- H2O [water]: CHEBI:15377; formula H2O, charge 0; SMILES O
Right side:
- (2E)-2-butenoate [crotonate]: CHEBI:35899; formula C4H5O2, charge -1; SMILES C/C=C/C(=O)[O-]
- NADH [NADH(2−)]: CHEBI:57945; formula C21H27N7O14P2, charge -2; SMILES NC(=O)C1=CN([C@@H]2O[C@H](COP(=O)([O-])OP(=O)([O-])OC[C@H]3O[C@@H](n4cnc5c(N)ncnc54)[C@H](O)[C@@H]3O)[C@@H](O)[C@H]2O)C=CC1
- 2 x H(+) [hydron]: CHEBI:15378; formula H, charge 1; SMILES [H+]
Reaction SMILES (left to right): [H]C(=O)/C=C/C.NC(=O)C1=CC=C[N+]([C@@H]2O[C@H](COP(=O)([O-])OP(=O)([O-])OC[C@H]3O[C@@H](N4C=NC5=C4N=CN=C5N)[C@H](O)[C@@H]3O)[C@@H](O)[C@H]2O)=C1.[H]O[H]>>[H]/C(C)=C\C(=O)[O-].NC(=O)C1=CN([C@@H]2O[C@H](COP(=O)([O-])OP(=O)([O-])OC[C@H]3O[C@@H](N4C=NC5=C4N=CN=C5N)[C@H](O)[C@@H]3O)[C@@H](O)[C@H]2O)C=CC1.[H+].[H+]
Status: approved, chemically balanced.

Enzymes curated in Swiss-Prot (9 proteins, 9 organisms):
- Aromatoleum aromaticum (strain DSM 19018 / LMG 30748 / EbN1) (Azoarcus sp. (strain EbN1)): aorB, Aldehyde oxidoreductase tungsten-binding subunit AorB (Q5P143; experimental; PMID:30766522)
- Bos taurus (Bovine): ALDH2, Aldehyde dehydrogenase, mitochondrial (P20000; physiological direction left-to-right; by similarity)
- Equus caballus (Horse): ALDH2, Aldehyde dehydrogenase, mitochondrial (P12762; physiological direction left-to-right; by similarity)
- Homo sapiens (Human): ALDH2, Aldehyde dehydrogenase, mitochondrial (P05091; physiological direction left-to-right; curator inference; PMID:12795606)
- Mesocricetus auratus (Golden hamster): ALDH2, Aldehyde dehydrogenase, mitochondrial (P81178; physiological direction left-to-right; by similarity)
- Mus musculus (Mouse): Aldh2, Aldehyde dehydrogenase, mitochondrial (P47738; physiological direction left-to-right; by similarity)
- Pongo abelii (Sumatran orangutan) (Pongo pygmaeus abelii): ALDH2, Aldehyde dehydrogenase, mitochondrial (Q5RF00; physiological direction left-to-right; by similarity)
- Rattus norvegicus (Rat): Aldh2, Aldehyde dehydrogenase, mitochondrial (P11884; physiological direction left-to-right; by similarity)
- Sus scrofa (Pig): ALDH2, Aldehyde dehydrogenase, mitochondrial (Q2XQV4; physiological direction left-to-right; by similarity)

Literature: PMID:30766522

These participants make up RHEA:87183: (2E)-but-2-enal + NAD(+) + H2O = (2E)-2-butenoate + NADH + 2 H(+)
Specific form of: an aldehyde + NAD(+) + H2O = a carboxylate + NADH + 2 H(+) (RHEA:16185)
